L-alanyl-alanyl-carrier-protein (cpd37096) in ModelSEED biochemistry

formula C17H32N4O9PR2S, charge 1; SMILES *[NH2+][C@@H](COP(=O)([O-])OCC(C)(C)[C@@H](O)C(=O)NCCC(=O)NCCSC(=O)[C@H](C)[NH3+])C(*)=O

Synonyms: an L-alanyl-[L-alanyl-carrier protein]

MetaCyc L-alanyl-alanyl-carrier-protein

Formed in:
- ATP + L-Alanine + ACP <=> PPi + AMP + L-alanyl-alanyl-carrier-protein (rxn43564, EC 6.2.1.ag)
- ACP + (L-alanyl)adenylate <=> AMP + H+ + L-alanyl-alanyl-carrier-protein (rxn44124)